A biochemical reaction

## Equation
NAD+ + H2O <=> Nicotinamide + ADP-ribose

## Compounds
- H2O (C00001, H2O)
- NAD+ (C00003, C21H28N7O14P2)
- Nicotinamide (C00153, C6H6N2O)
- ADP-ribose (C00301, C15H23N5O14P2)

## Substrate-product pairs
- NAD+ / Nicotinamide (RC00033)
- NAD+ / ADP-ribose (RC00485)

## Pathways
- Nicotinate and nicotinamide metabolism (map00760)
- Metabolic pathways (map01100)

Name of this reaction: NAD+ glycohydrolase
KEGG reaction R00102

## Enzymes
- NAD+ glycohydrolase (EC 3.2.2.5)
- ADP-ribosyl cyclase/cyclic ADP-ribose hydrolase (EC 3.2.2.6)
- (EC 3.5.1.-)

## Orthologs
- ADP-ribosyl cyclase 1 (CD38, K01242): human BST1, CD38
- ADP-ribosyl cyclase 2 (BST1, CD157, K18152): human BST1
- NAD+ glycohydrolase (nga, K18153)
- ADP-ribosyltransferase 2 / NAD+ glycohydrolase (ART2, RT6, K19980)
- NAD(+) hydrolase SARM1 (SARM1, SAMD2, K27536): human SARM1
- NAD(P)(+) glycohydrolase toxin Tse6 (tse6, K28299)

## Cross-references
- RHEA: 16304

## References
- Belenky P et al. Nicotinamide riboside and nicotinic acid riboside salvage in fungi and mammals. Quantitative basis for Urh1 and purine nucleoside phosphorylase function in NAD+  metabolism. J Biol Chem 284:158-64 (2009) PMID:19001417
